Insulin-mediated activation of PI3K signaling pathways
The Role of Intracellular Signaling in Insulin-mediated Regulation of Drug Metabolizing Enzyme Gene and Protein Expression. Sang K. Kim, et al. Pharmacol Ther. ;113(1):88-120. PMC1828071, Fig. 2

Insulin-mediated activation of PI3K signaling pathways. A diagrammatic representation of insulin/insulin receptor-mediated signaling through the PI3K, PDK1/2 and Akt signaling pathway showing downstream effects on gene transcription and mRNA translation.

Candidate Homo sapiens genes, from OCR of the figure and alias matching: PDK1, PDK2, BAD, GSK3A, TSC2, TSC1, PDE3B, RHEB, MTOR, RICTOR, EIF4B, EIF4E
